SynGO synapse annotation of Kctd12
Organism: Mus musculus
Type: Gene Ontology causal activity model
Rationale: Figure 1: identification of KCTD8, KCTD12, KCTD12B and KCTD16 as subunits of native GABAB receptors by AP+ MS of both GABAB1 and GABAB2 receptors. No KCTD-specific peptides were detected in affinity purifications with anti-GABAB1 and anti-GABAB2 from brains of GABAB1 and GABAB2 knockout mice, respectively. Co-assembly of the identified KCTD proteins with native GABAB receptors was further corroborated by reverse affinity purifications (Supplementary Fig. 3C + 6), western blot analysis of native gel separations of brain membrane fractions (Fig. 1C) and affinity purifications of membrane fractions of HEK293 cells expressing various combinations of differentially tagged GABAB1, GABAB2 and KCTD12 proteins (Supplementary Fig. 7a) Figure 3a: current traces recorded in whole oocytes from heteromeric Kir3.1/3.2 channels in response to 60-s applications of GABA to GABAB receptors assembled from GABAB1 and GABAB2 (GABAB) either alone or in combination with KCTD proteins (GABAB1KCTDx). The responses of GABAB1 KCTD12 receptors showed pronounced desensitization. Supplementary Fig. 10: the KCTD12-induced desensitization was specific for GABAB receptors and was not observed when GABAB2(Y902A), a mutant precluding KCTD binding, was co-assembled into the receptor complexes. Figure 4a-b: Experiments in CHO cells co-expressing GABAB, Kir3.1/3.2 channels and the different KCTD proteins. GABAB-activated Kir3 currents elicited by 25-s applications of baclofen closely recapitulated the pronounced differences in kinetics and extent of desensitization seen in oocytes. Figure 4c: In addition to their impact on the kinetics, KCTD12 significantly influences the agonist concentration dependence of the GABAB responses as determined by apparent dose- response relationships with baclofen Figure 4d: the KCTD effects were examined in cultured hippocampal neurons. On transfection with the four KCTD proteins, a significant increase in steady-state desensitization was obtained with KCTDs 12 and 12b only. Moreover, KCTDs 12 and 12b also induced a significant decrease in the 20-80% rise time Supplementary Fig. 13: These effects of KCTD proteins on GABAB receptors in hippocampal neurons were corroborated by a dominant-negative transgenic approach and short hairpin RNA (shRNA)-mediated knockdown of KCTD protein. Taken together, the paper demonstrates that KCTD proteins endow GABAB receptors with subtype-specific properties of their G-protein signalling, regulating the the activity of voltage-gated calcium and inward-rectifier potassium channels. As KCTD12, GABAB receptors, Kir3 channels and CaV channels all localize to both the pre- and postsynaptic membrane, the GO-term "G protein-coupled neurotransmitter receptor activity involved in regulation of presynaptic membrane potential" was selected, as well as "G protein-coupled neurotransmitter receptor activity involved in regulation of postsynaptic membrane potential" (annotation #5576). Experimental description: "To test whether co-assembled KCTD proteins alter the functional properties of GABAB receptors, GABAB(1,2) or GABAB(1,2)-KCTD heteromultimers were co-expressed in Xenopus oocytes or Chinese hamster ovary (CHO) cells together with the Gbc-regulated effector ion channels Kir3 or Cav2.1/Cav2.2 (corresponding to P/Q-type and N-type channels)." "Finally, the KCTD effects were examined in cultured hippocampal neurons, which show robust Kir3-mediated GABAB responses18 and express KCTD proteins 8, 12 and 16 (Supplementary Fig. 11)." Genebank accession number: AY267461 (primary sequence in Supplementary Fig. 4)

Annotated activities:
1. G protein-coupled neurotransmitter receptor activity, enabled by Kctd12 [PMID 20400944]
   occurs in: GABA-ergic synapse (part of hippocampal formation) [PMID 20400944]

Gene products: Kctd12